Organism: Homo sapiens
Source: CORUM
Purification: anti tag coimmunoprecipitation
Reference: PMID 16287852

Subunits (3):
- CTBP1 (C-terminal binding protein 1): C-terminal-binding protein 1
- RBBP8 (RB binding protein 8, endonuclease): DNA endonuclease RBBP8
- SPEN (spen family transcriptional repressor): Msx2-interacting protein

Complex: SHARP-CtBP1-CtIP complex
CtIP and CtBP augment SHARP-mediated repression.
Functions: DNA binding; nucleus; Notch signaling pathway; negative regulation of DNA-templated transcription
